Candidate Homo sapiens genes, from OCR of the figure and alias matching: AKT1, AKT2, AKT3, PIK3CA, PIK3CB, PIK3CD, PIK3CG, PIK3R3, PIK3R4, PIK3R5, PIK3R6, PIK3R1, PIK3R2, ARHGEF7, CBFA2T2, PPP1R13B, PPP1R12C, CUX1, SART3, GPX8, KLF4, PROM1, HSPA8

Caption: The signaling pathway diagram involved in this study. This figure illustrates how GPX8 affects the translocation of Hsc70 in cell components, leading to altered AKT activation and tumor malignancy
Paper: Downregulation of GPX8 in hepatocellular carcinoma: impact on tumor stemness and migration. Chen-Yang Tao, et al. Cell Oncol (Dordr). 2024 Apr 12;47(4). PMC11322209, F6
Pathway figure: Signaling pathway diagram involved in this study
